The Octameric Exocyst (Exocyst) Family (TC 1.F.2)

Transporter Classification Database family. Class 1: Channels/Pores; subclass 1.F: Vesicle Fusion Pores.

The exocyst is a conserved eight-subunit complex involved in the docking of exocytic vesicles. The exocyst has been identified as an effector for five small GTPases, including Sec4, Rho1, Rho3, Cdc42 and RalA (Lipschutz and Mostov 2002). TRAPP and the exocyst are the structurally best characterized tethering complexes, but their comparison fails to reveal any similarity. Interactions with regulatory Rab GTPases vary, with TRAPP acting as a nucleotide exchange factor and the exocyst being an effector. Kümmel and Heinemann 2008 suggested that tethering complexes do not mediate a strictly conserved process in vesicular transport but are diverse regulators acting after vesicle budding but prior to membrane fusion. The exocyst tethers secretory vesicles at the plasma membrane to provide quality control of soluble N-ethylmaleimide-sensitive factor attachment protein receptor (SNARE)-mediated membrane fusion. Exocyst interactions with membrane partners may involve conformational changes accompanying the tethering reactions (Lepore et al. 2018).

The exocyst complex plays a critical role for the complex as a spatiotemporal regulator through the numerous protein and lipid interactions of its subunits. The exocyst is also important for additional trafficking steps and cellular processes beyond exocytosis, with links to development and disease (Heider and Munson 2012). The eight subunits of the exocyst do not show appreciable sequence similarity with each other, but most of them are rich in acidic amino acids, glutamate and aspartate, and shows low sequence similarity with Vegetative Insecticidal protein-3 family members (TC# 1.A.105), especiallly in subfamily 2. Sec3p and Exo70p can function on the plasma membrane while the other subunits are brought to them on secretory vesicles (Liu et al. 2018).

Plant cells and tissues rely on targeted exocytosis, and the exocyst regulates cell polarity and morphogenesis, including cytokinesis, plasma membrane protein recycling (including PINs, the auxin efflux carriers), cell wall biogenesis, fertilization, stress and biotic interactions including defence against pathogens. The dramatic expansion of the EXO70 subunit gene family, of which individual members are likely responsible for exocyst complex targeting, implies that there are specialized functions of different exocysts with different EXO70s in plants (Zárský et al. 2013). One of these functions comprises a role in autophagy-related Golgi independent membrane trafficking into the vacuole or apoplast. The exocyst has the potential to function as a regulatory hub to coordinate endomembrane dynamics.